pathway: Flavone and flavonol biosynthesis

ModelSEED model template for microbial. Each reaction is followed by the functional roles that bring it into a model.

UDP-glucose + H+ + Vitexin <=> UDP + Flavosativaside (rxn02544; conditional)
S-Adenosyl-L-methionine + Apigenin <=> S-Adenosyl-homocysteine + H+ + Acacetin (rxn02548; conditional)
UDP-glucose + Apigenin <=> UDP + H+ + Cosmetin (rxn02551; conditional)
UDP-apiose + Cosmetin <=> UDP + Apiin (rxn03120; conditional)
Malonyl-CoA + Apiin <=> CoA + H+ + Malonylapiin (rxn03165; conditional)
S-Adenosyl-L-methionine + Luteolin <=> S-Adenosyl-homocysteine + H+ + Chrysoeriol (rxn02561; conditional)
UDP-glucose + Luteolin <=> UDP + Luteolin 7-O-glucoside (rxn02562; conditional)
UDP-L-rhamnose + Luteolin 7-O-glucoside <=> UDP + 2 H+ + Scolymoside (rxn04644; conditional)
UDPglucuronate + Luteolin <=> UDP + Luteolin 7-O-glucuronide (rxn02563; conditional)
UDPglucuronate + Luteolin 7-O-glucuronide <=> UDP + H+ + Luteolin 7-O-beta-D-diglucuronide (rxn04642; conditional)
UDPglucuronate + Luteolin 7-O-beta-D-diglucuronide <=> UDP + H+ + Luteolin 7-O-[beta-D-glucuronosyl-(1->2)-beta-D-glucuronide]-4'-O-beta-D- glucuronide (rxn04643; conditional)
UDP-glucose + Isovitexin <=> UDP + H+ + Isovitexin 2''-O-beta-D-glucoside (rxn02616; conditional)
UDP-glucose + Luteolin <=> UDP + H+ + Kaempferol 3-O-glucoside (rxn04463; conditional)
UDP-glucose + Kaempferol 3-O-glucoside <=> UDP + H+ + Sophoraflavonoloside (rxn04619; conditional)
UDP-glucose + Sophoraflavonoloside <=> UDP + H+ + Kaempferol 3-sophorotrioside (rxn04620; conditional)
4-Coumaroyl-CoA + Kaempferol 3-sophorotrioside <=> CoA + Kaempferol 3-O-[6-(4-coumaroyl)-beta-D-glucosyl-(1->2)-beta-D-glucosyl-(1->2)- beta-D-glucoside] (rxn04621; conditional)
S-Adenosyl-L-methionine + Luteolin <=> S-Adenosyl-homocysteine + H+ + Kaempferide (rxn04622; conditional)
UDP-galactose + Luteolin <=> UDP + H+ + Trifolin (rxn04623; conditional)
UDP-glucose + Trifolin <=> UDP + H+ + Kaempferol 3-O-beta-D-glucosylgalactoside (rxn11514; gapfilling)
S-Adenosyl-L-methionine + Myricetin <=> S-Adenosyl-homocysteine + Laricitrin (rxn04630; conditional)
S-Adenosyl-L-methionine + Laricitrin <=> S-Adenosyl-homocysteine + H+ + Syringetin (rxn04631; conditional)
S-Adenosyl-L-methionine + Vitexin 2''-rhamnoside <=> S-Adenosyl-homocysteine + Isoswertisin 2''-rhamnoside (rxn04639; conditional)
S-Adenosyl-L-methionine + Quercetin <=> S-Adenosyl-homocysteine + H+ + 3-O-Methylquercetin (rxn01556; conditional)
S-Adenosyl-L-methionine + 3-O-Methylquercetin <=> S-Adenosyl-homocysteine + H+ + 3,7-Di-O-methylquercetin (rxn03633; conditional)
S-Adenosyl-L-methionine + 3,7-Di-O-methylquercetin <=> S-Adenosyl-homocysteine + H+ + 3,7,4'-Tri-O-methylquercetin (rxn02472; conditional)
UDP-glucose + Quercetin <=> UDP + 2 H+ + Isotrifoliin (rxn01557; conditional)
UDP-L-rhamnose + Isotrifoliin <=> UDP + H+ + Rutin (rxn03351; conditional)
UDP-xylose + Rutin <=> UDP + H+ + Quercetin 3-(2G-xylosylrutinoside) (rxn04626; conditional)
3-phosphoadenylylsulfate + Quercetin <=> Adenosine 3-5-bisphosphate + 2 H+ + Quercetin 3-sulfate (rxn01558; conditional)
3-phosphoadenylylsulfate + Quercetin 3,3'-bissulfate <=> Adenosine 3-5-bisphosphate + 2 H+ + Quercetin 3,3',7-trissulfate (rxn02354; conditional)
3-phosphoadenylylsulfate + Quercetin 3-sulfate <=> Adenosine 3-5-bisphosphate + Quercetin 3,3'-bissulfate (rxn01907; conditional)
3-phosphoadenylylsulfate + Quercetin 3,4'-bissulfate <=> Adenosine 3-5-bisphosphate + H+ + Quercetin 3,4',7-trissulfate (rxn04624; conditional)
3-phosphoadenylylsulfate + Quercetin 3-sulfate <=> Adenosine 3-5-bisphosphate + H+ + Quercetin 3,4'-bissulfate (rxn01908; conditional)
Malonyl-CoA + Isotrifoliin <=> CoA + Quercetin 3-O-malonylglucoside (rxn04612; conditional)
UDP-glucose + Isotrifoliin <=> UDP + H+ + QUOSP (rxn04627; conditional)
UDP-glucose + QUOSP <=> UDP + H+ + Quercetin 3-sophorotrioside (rxn04628; conditional)
UDP-xylose + Isotrifoliin <=> UDP + H+ + Quercetin 3-O-[beta-D-xylosyl-(1->2)-beta-D-glucoside] (rxn04629; conditional)
UDP-L-rhamnose + Cosmetin <=> UDP + H+ + Rhoifolin (rxn04641; conditional)
H2O + Luteolin 7-O-[beta-D-glucuronosyl-(1->2)-beta-D-glucuronide]-4'-O-beta-D- glucuronide <=> Glucuronate + Luteolin 7-O-beta-D-diglucuronide (rxn11513; conditional)
H2O + Luteolin 7-O-[beta-D-glucuronosyl-(1->2)-beta-D-glucuronide]-4'-O-beta-D- glucuronide => beta-D-Glucuronic acid + Luteolin 7-O-beta-D-diglucuronide (rxn15725; gapfilling)